SynGO synapse annotation of Dnajc6
Organism: Mus musculus
Type: Gene Ontology causal activity model
Rationale: Fig.2: "... the uncoating efficiency (the decrease in clathrin fluorescence associated with permeabilized cells as a function of time) of brain cytosol from newborn mice was dramatically impaired by the lack of auxilin (compare wild-type and knockout at P0.5 in Fig. 2B)" fig3; increase in clathrin coats seen in mouse hippocampus immuno-EM in auxilin knockouts compared to wildtype (recorded experimental evidence refers to this figure) fig4: Accumulation of CCVs and clathrin cages at auxilin knockout synapses seen in mouse cerebellum EM, Fig.5: reduced endocytosis rate in mouse hippocampus observed by fluorescence tracing of synaptopHluorin protein fused to VAMP2. Experimental description: "Auxilin heterozygote mice were backcrossed with C57BL/6 mice for more than eight generations before phenotypic analysis"

Annotated activities:
1. activity of Dnajc6 [PMID 20160091]
   part of: synaptic vesicle uncoating (occurs in hippocampal formation) [PMID 20160091]
2. activity of Dnajc6 [PMID 20160091]
   part of: synaptic vesicle uncoating (occurs in cerebellum) [PMID 20160091]

Gene products: Dnajc6